Pathway: chorismate biosynthesis
Organism: Acidovorax ebreus (strain TPSY) (Diaphorobacter sp. (strain TPSY))

Class: Metabolic intermediate biosynthesis

Sub-pathway: chorismate from D-erythrose 4-phosphate and phosphoenolpyruvate
Step 3 of 7: 3-dehydroquinate dehydratase, gene aroQ (Dtpsy_2104), UniProt B9MAV8, EC 4.2.1.10
  3-dehydroquinate = 3-dehydroshikimate + H2O [RHEA:21096]
  Evidence for the pathway: by sequence model
Step 4 of 7: Shikimate dehydrogenase (NADP(+)), gene aroE (Dtpsy_2966), UniProt B9MFP8, EC 1.1.1.25
  shikimate + NADP(+) = 3-dehydroshikimate + NADPH + H(+) [RHEA:17737]
  Function: Involved in the biosynthesis of the chorismate, which leads to the biosynthesis of aromatic amino acids. Catalyzes the reversible NADPH linked reduction of 3-dehydroshikimate (DHSA) to yield shikimate (SA).
  Evidence for the pathway: by sequence model
Step 7 of 7: Chorismate synthase, gene aroC (Dtpsy_2046), UniProt B9MAD0, EC 4.2.3.5
  5-O-(1-carboxyvinyl)-3-phosphoshikimate = chorismate + phosphate [RHEA:21020]
  Cofactors: FMNH2
  Evidence for the pathway: by sequence model
